Organism: Homo sapiens
Source: CancerGeneCensus, tumour types somatic

Members (2):
1. NR4A3, TCF12

Category: extraskeletal myxoid chondrosarcoma